EC 4.2.2.22: pectate trisaccharide-lyase

Other names: exopectate-lyase; pectate lyase A
Class: Lyases (EC 4.-.-.-) > Carbon-oxygen lyases (EC 4.2.-.-) > Acting on polysaccharides (EC 4.2.2.-)
Reaction catalysed:
- eliminative cleavage of unsaturated trigalacturonate as the major product from the reducing end of polygalacturonic acid/pectate
Comments:
- Differs in specificity from EC 4.2.2.9 as the predominant action is removal of a trisaccharide rather than a disaccharide from the reducing end.
- Disaccharides and tetrasaccharides may also be removed.
Cofactors recorded on its proteins: Ca(2+) (5)

Swiss-Prot proteins (5 in 5 organisms):
- Bacillus licheniformis: pelA (Q8GCB2)
- Bacillus licheniformis (strain ATCC 14580 / DSM 13 / JCM 2505 / CCUG 7422 / NBRC 12200 / NCIMB 9375 / NCTC 10341 / NRRL NRS-1264 / Gibson 46): BLi04129 (Q65DC2)
- Bacillus sp: pel (B1B6T1)
- Thermotoga maritima (strain ATCC 43589 / DSM 3109 / JCM 10099 / NBRC 100826 / MSB8): pelA (Q9WYR4)
- Thermotoga sp. (strain RQ2): pelA (B1L969)
